Organism: Mus musculus
Assembly: Homodimer

Components:
1. Jun (Transcription factor Jun, UniProt P05627), 2 copies

Evidence: physical interaction evidence used in manual assertion (ECO:0000353); intact:EBI-7906208
References: PMID 1631061, PMID 17283046, PMID 14668816, PMID 21113145, PMID 23661758, PMID 28186491

Complex: bZIP transcription factor complex, Jun-Jun
Complex Portal accession: CPX-612
Also called: JUN homodimer; c-JUN homodimer; AP-1 transcription factor complex

Transcription factor complex which binds to a specific DNA consensus sequence to regulate transcription. The DNA recognition sequence depends on the composition of the bZIP dimer with the complex either binding to the preferred region of one of the partners or to a novel bZIP cognate site. The Jun dimer acts as co-activator for a range of transcription factors, e.g. PU.1 (P17433), Cebpb (P28033) and bZIP domain-containing proteins (e.g. complex CPX-611), but probably not functional on its own.

Properties: Dimerization is mediated by the basic leucine-zipper (bZIP) 60-80 amino acid domain, consisting of a highly conserved DNA binding basic region and a more diversified leucine zipper dimerization region. The latter domain adopts an alpha helical structure where leucine, or leucine-like, side chains line up on the same side of the helix and interact with the alpha helix of the leucine zipper of the other family member to enable dimer formation. DNA binding specificity appears to be linked to low-affinity binding sites which guide transcription factors to their cognate target sites. The Jun homodimer grips the major groove with their N-terminal domains but may preferentially act as a coactivator of other transcription factors, which it binds as a homodimer.

Gene Ontology: regulation of transcription from RNA polymerase II promoter (GO:0006357); AP1 complex (GO:0035976); nucleus (GO:0005634); transcription coregulator activity (GO:0003712); RNA polymerase II transcription regulatory region sequence-specific DNA binding (GO:0000977)